Proposed biosynthetic pathway of 273
Naturally Occurring Isocoumarins Derivatives from Endophytic Fungi: Sources, Isolation, Structural Characterization, Biosynthesis, and Biological Activities. Ahmad Omar Noor, et al. Molecules. 2020 Jan;25(2):395. PMC7024277, Figure 33

Proposed biosynthetic pathway of 273 [].
